Automatic matches of the figure's words to Homo sapiens gene names (unchecked): AREG, EGFR, ICAM1

Caption: AREG induces the activation of NF-κB p65 through EGFR/PI3K/Akt signaling pathway. Activated NF-κB p65 was recruited to the promoter region of ICAM-1 leading to an increased expression of ICAM-1. Therefore, blockade of these pathways by treatments of different inhibitors or RNAi knockdown can reduce ICAM-1 expression and then decrease the tumor cell motility of osteosarcoma cells. See “Discussion” for further explanation.
Paper: Amphiregulin enhances intercellular adhesion molecule-1 expression and promotes tumor metastasis in human osteosarcoma. Ju-Fang Liu, et al. Oncotarget. 2015 Dec 1;6(38):40880-40895. PMC4747375, F7
Pathway figure: Amphiregulin enhances intercellular adhesion molecule-1 expression and promotes tumor metastasis in human osteosarcoma
